Reaction: L-rhamnopyranose (MNXM1364300) + quercetin (MNXM620) = quercetin 3-O-rhamnoside (MNXM163891) + H2O (WATER)
Mass and charge balanced.

The same reaction in each source database:
- ModelSEED: H2O + quercetin 3-O-rhamnoside = Quercetin + L-Rhamnose

Names: Quercitrin 3-L-rhamnohydrolase; rxn713_c
EC numbers: 3.2.1.66 (Transferred entry: 3.2.1.40)
Source identifiers: ModelSEED rxn33476
MetaNetX MNXR180321
